Organism: Arabidopsis thaliana
Cofactors: Mg2+
EC: 4.1.1.31

Reactions catalysed
Phosphoenolpyruvate + Water + Carbon dioxide => Oxaloacetate + Phosphate

Function
Through the carboxylation of phosphoenolpyruvate (PEP) it forms oxaloacetate, a four-carbon dicarboxylic acid source for the tricarboxylic acid cycle. Contributes probably to the adaptation to inorganic phosphate (Pi) deprivation.

Enzyme or complex: Phosphoenolpyruvate carboxylase 1 (PPC1, UniProt Q9MAH0)